# Operon: Ribosomal Protein Inactivation II (SMP0002222, PW002290)

Organism: Escherichia coli
Category: Protein

## Summary
The ribosomal protein operon is a polycistronic operon consisting of the genes: rpsU, dnaG, and rpoD. This operon is repressed by the LexA binding to the 4.5 bp site, or by an alarmone-based regulation, DksA-ppGpp, which inhibit transcription initiation.

## Reactions and transport
1. RNA polymerase-binding transcription factor DksA (dksA) + Guanosine 3',5'-bis(diphosphate) => RNA polymerase-binding transcription factor DksA (dksA)

## Proteins
RNA polymerase-binding transcription factor DksA (dksA, P0ABS1)

## Metabolites
Guanosine 3',5'-bis(diphosphate)